TusA-L-cysteine-S-thiosulfonates (cpd36570) in ModelSEED biochemistry

formula C3H5NO4R2S3, charge 0; SMILES *[NH2+][C@@H](CSSS(=O)(=O)[O-])C(*)=O

Synonyms: S-(sulfodisulfanyl)-L-alanine(1-) residue; a [TusA]-L-cysteine-S-thiosulfonate; an S-sulfosulfanyl-L-cysteine residue

MetaCyc TusA-L-cysteine-S-thiosulfonates; ChEBI 139321

Formed in:
- DsrE3A-L-cysteine-S-thiosulfonates <=> TusA-L-cysteine-S-thiosulfonates (rxn44150)
Consumed in:
- 3 H2O + Acceptor + TusA-L-cysteine-S-thiosulfonates <=> 3 H+ + 2 Sulfite + Donor-H2 + L-Cysteine-Desulfurases (rxn41240)